A compound

Properties
Formula: C4H7Br2Cl2O4P
Exact mass: 377.7826
Mol weight: 380.78

Classification
Pesticides > Pesticides > Insecticides > Organophosphorus insecticides

Name of this compound: Naled
KEGG compound C18749

Cross-references
CAS: 300-76-5
PubChem: 124489423
